Complex: NR3C1-NR4A1 complex
Species: Homo sapiens
Database: CORUM
Description: Formation of the complex is ligand-dependent. The glucocorticoid receptor (NR3C1; GR) antagonizes Nur response element (NurRE)-dependent transcription induced by the Nur factors NGFI-B (NR4A1), NURR1 (NR4A2) and NOR1 (NR4A3). Vice versa, NR4A1 represses GR and glucocorticoid response element (GRE)-dependent transcription. In AtT-20 cells, the existence of the NR3C1-NR4A1 complex was shown in vivo.
Synonyms: GR-NR4A1 complex
Functions: nucleus; regulation of DNA-templated transcription; cellular response to glucocorticoid stimulus
Drugs: Using luciferase reporter gene experiments in AtT-20 cells, it was shown that dexamethasone inhibits the transcriptional activity of NR4A1 (NGFI-B) (PMID: 15591535).
Cell line: GR-NUR77 complex; GR-NGFI-B complex
Purification: two hybrid; coimmunoprecipitation; gst pull down; chromatin immunoprecipitation assay
Reference: PMID 15591535

Subunits (2):
- NR3C1 (nuclear receptor subfamily 3 group C member 1): Glucocorticoid receptor
- NR4A1 (nuclear receptor subfamily 4 group A member 1): Nuclear receptor subfamily 4immunitygroup A member 1
